Reaction: 3 H(+) (MNXM1) + ADP (MNXM40333) + D-glycero-beta-D-manno-heptose 1,7-bisphosphate (MNXM731697) = ATP (MNXM3) + D-glycero-D-manno-heptose 7-phosphate (MNXM739658)
Mass and charge balanced.
Compounds:
- H(+) (MNXM1; mnx:PROTON), H, charge 1, SMILES [H+]
- ADP (MNXM40333; chebi:456216), C10H12N5O10P2, charge -3, SMILES NC1=NC=NC2=C1N=CN2[C@@H]1O[C@H](COP(=O)([O-])OP(=O)([O-])[O-])[C@@H](O)[C@H]1O
- D-glycero-beta-D-manno-heptose 1,7-bisphosphate (MNXM731697; chebi:60208), C7H12O13P2, charge -4, SMILES O=P([O-])([O-])OC[C@@H](O)[C@H]1O[C@@H](OP(=O)([O-])[O-])[C@@H](O)[C@@H](O)[C@@H]1O
- ATP (MNXM3; chebi:30616), C10H12N5O13P3, charge -4, SMILES NC1=NC=NC2=C1N=CN2[C@@H]1O[C@H](COP(=O)([O-])OP(=O)([O-])OP(=O)([O-])[O-])[C@@H](O)[C@H]1O
- D-glycero-D-manno-heptose 7-phosphate (MNXM739658; chebi:28723), C7H15O10P, charge 0, SMILES O=P(O)(O)OC[C@@H](O)[C@H]1OC(O)[C@@H](O)[C@@H](O)[C@@H]1O

The same reaction in each source database:
- BiGG: ADP C10H12N5O10P2 + D-Glycero-D-manno-heptose 1,7-bisphosphate + H+ = ATP C10H12N5O13P3 + D-Glycero-D-manno-heptose 7-phosphate
- MetaCyc: D-glycero-D-manno-heptose 7-phosphate + ATP => H+ + D-glycero-beta-D-manno-heptose 1,7-bisphosphate + ADP
- ModelSEED: ATP + D-ALPHABETA-D-HEPTOSE-7-PHOSPHATE = ADP + H+ + D-Glycero-D-manno-heptose1-7-bisphosphate
- VMH: ATP + D-Glycero-D-manno-heptose 7-phosphate => h + ADP + D-Glycero-D-manno-heptose 1,7-bisphosphate

Names: D-glycero-D-manno-heptose 7-phosphate kinase; D-beta-D-heptose 7-phosphotransferase; ATP:D-glycero-beta-D-manno-heptose 7-phosphate 1-phosphotransferase; D-beta-D-heptose 7-phosphate kinase/D-beta-D-heptose 1-phosphate adenylyltransferase; D-beta-D-heptose-7-phosphate kinase; D-glycero-beta-D-manno-heptose-7-phosphate kinase; HldE1 heptokinase; RXN0-4341.c; glycero-manno-heptose 7-phosphate kinase; heptose 7-phosphate kinase; hldE (gene name); rfaE (gene name)
EC numbers: 2.7.1.167 (D-glycero-beta-D-manno-heptose-7-phosphate kinase)
Source identifiers: BiGG GMHEPK, MetaCyc RXN0-4341, ModelSEED rxn26080, VMH GMHEPK
MetaNetX MNXR151870
